Regulon: NsrR regulon
Organism: Ralstonia eutropha JMP134
Source: RegPrecise 3
Regulator type: Transcription factor
Regulation mode: repressor
Size: 2 genes in 2 operons
Method: comparative genomics reconstruction; positions are relative to the first gene's start codon
Biological process: Nitrosative stress response
Effector: Nitric oxide
Regulator family: Rrf2
Regulator locus tag: Reut_A3220
Regulog: NsrR - Ralstonia

Regulated operons:
- nsrR. Site: CTTGCATTTGAAATGCCGC at -39 (score 4.6). Genes: nsrR (Reut_A3220): Nitrite-sensitive transcriptional repressor NsrR.
- hmp. Site: CATGCATTTTGTTTGCATG at -41 (score 5.5). Genes: hmp (Reut_A3219): Flavohemoprotein (Hemoglobin-like protein) (Flavohemoglobin) (Nitric oxide dioxygenase) (EC 1.14.12.17).
